# PI4K2A, phosphatidylinositol 4-kinase type 2 alpha (Homo sapiens)

Lipid-related gene in the LIPID MAPS Proteome Database (LMP000204). Gene ID 55361. UniProt Q9BTU6.

Synonyms: PI4KII; PIK42A
Alternate names: phosphatidylinositol 4-kinase type 2-alpha; phosphatidylinositol 4-kinase type II-alpha; phosphatidylinositol 4-kinase type II (PI4KII)
Map Location: 10q24
EC Number: 2.7.1.67
Summary: Phosphatidylinositolpolyphosphates (PtdInsPs) are centrally involved in many biologic processes, ranging from cell growth and organization of the actin cytoskeleton to endo- and exocytosis. PI4KII phosphorylates PtdIns at the D-4 position, an essential step in the biosynthesis of PtdInsPs (Barylko et al., 2001 [PubMed 11244087]).[supplied by OMIM, Mar 2008]
Catalytic Activity: ATP + 1-phosphatidyl-1D-myo-inositol = ADP + 1-phosphatidyl-1D-myo-inositol 4-phosphate.
Function: Together with PI4K2B and the type III PI4Ks (PIK4CA and PIK4CB) it contributes to the overall PI4-kinase activity of the cell. The phosphorylation of phosphatidylinositol (PI) to PI4P is the first committed step in the generation of phosphatidylinositol 4,5-bisphosphate (PIP2), a precursor of the second messenger inositol 1,4,5-trisphosphate (InsP3). Contributes to the production of InsP3 in stimulated cells (By similarity). This lipid kinase is the major phosphatidylinositol 4-phosphate (PI4P) producer in the Golgi apparatus, it generates more than 50% of this molecule which is essential for the identity of the organelle, protein sorting and membrane trafficking.
Ptm: Palmitoylated by ZDHHC3 and ZDHHC7 in the CCPCC motif. Palmitoylation is cholesterol-dependent, and required for TGN localization.
Similarity: Belongs to the PI3/PI4-kinase family. Type II PI4K subfamily.
Similarity: Contains 1 PI3K/PI4K domain.
Subcellular Location: Cytoplasm. Golgi apparatus, trans-Golgi network membrane; Lipid-anchor. Membrane raft. Cell projection, dendrite . Cell junction, synapse, presynaptic cell membrane . Cell junction, synapse, synaptosome {ECO
Subunit: Associates with the BLOC-1 and the AP-3 complexes; the BLOC-1 complex is required for optimal binding of PI4K2A to the AP-3 complex. Interacts with BLOC1S5 and DTNBP1. Interacts with FOS; this interaction may enhance phosphatidylinositol phosphorylation activity (By similarity).
Tissue Specificity: Widely expressed. Highest expression is observed in kidney, brain, heart, skeletal muscle, and placenta and lowest expression is observed in colon, thymus, and small intestine.
Reactome pathways: Synthesis of PIPs at the early endosome membrane; Synthesis of PIPs at the Golgi membrane; Synthesis of PIPs at the plasma membrane
GO function: 1-phosphatidylinositol 4-kinase activity (IDA); AP-3 adaptor complex binding (IDA); ATP binding (IEA); magnesium ion binding (NAS)
GO process: basophil degranulation (IEA); phosphatidylinositol biosynthetic process (IDA); phosphatidylinositol phosphorylation (IDA); phospholipid metabolic process (TAS); small molecule metabolic process (TAS)
GO component: cell junction (IEA); cytoplasmic vesicle (ISS); cytosol (TAS); dendrite (ISS); early endosome membrane (IEA); endosome (ISS); exocytic vesicle (IEA); Golgi apparatus (IEA); growing cell tip (ISS); host cell presynaptic membrane (ISS); integral component of plasma membrane (IDA); lysosomal membrane (IDA); membrane (IDA); membrane raft (IDA); mitochondrion (ISS); neuronal cell body (ISS); neuron projection (ISS); perikaryon (IEA); presynaptic membrane (ISS); protein complex (IEA); synaptic vesicle membrane (IEA)
Domains: Phosphatidylinositol 3-/4-kinase, catalytic domain